Relations of Homo sapiens GPAT2 in HumanCyc, through Pathway Commons
Pathway Commons derived these pairs by rule from the database's reactions. Any PMIDs belong to those reactions, and may not test the pair.

GPAT2 catalyses a step that follows the step catalysed by ADPRM; GDE1 [PMID 10760272, 12576545, 16472945, 18238778, 18718904, 19336658 and 1 more]; GDPD1; GDPD2; GDPD4; GDPD5 [PMID 14702039, 18238778, 18667693, 18718904, 19336658]; GK [PMID 9719371, 15845384, 18238778, 18718904, 19336658]; GK2 [PMID 15845384, 18238778, 18718904, 19336658]; GK3 [PMID 15845384, 18238778, 18718904, 19336658]; GK5; GPCPD1 [PMID 14702039, 18238778, 18667693, 18718904, 19336658]; GPD1 [PMID 3943520, 7772607, 16460752, 18238778, 18718904, 19336658 and 1 more]; SLC37A1.
GPAT2 catalyses a step that precedes the step catalysed by AACS [PMID 7061490, 12623130, 18238778, 18718904, 19336658, 20102333 and 1 more]; ABHD14B [PMID 31478652]; ACAA1 [PMID 6766863, 11330072]; ACAA2 [PMID 18371312]; ACAT1 [PMID 5725512, 17371050]; ACAT2 [PMID 15733928]; ACLY [PMID 1371749, 18238778, 18718904, 19336658, 22102020, 22718913 and 5 more]; ACSBG1 [PMID 10954726, 12975357, 16371355, 18238778, 18718904, 19336658]; ACSBG2 [PMID 10954726, 12975357, 16371355, 18238778, 18718904, 19336658]; ACSF3 [PMID 21846720]; ACSL1 [PMID 10548543, 17379924, 17681178, 18238778, 18718904, 19336658]; ACSL3 [PMID 10548543, 11889465, 12525535, 17379924, 17681178, 18003621 and 4 more]; ACSL6 [PMID 10548543, 15655248, 17379924, 17681178, 18238778, 18718904 and 1 more]; ACSM1 [PMID 10434065, 11470804]; ACSM3; ACSM4; ACSM5; ACSM6; ACSS1; ACSS2 [PMID 10843999, 18238778, 18718904, 19336658]; ACSS3; ALDH1B1; ALDH3A1; ALDH3B1; ALDH3B2.
GPAT2 catalyses a step that precedes the step catalysed by ALDH6A1 [PMID 1527093, 10947204]; BCKDHA [PMID 2365818, 3718468, 9621512]; BCKDHB [PMID 2365818, 3718468, 9621512]; CPT1A [PMID 9691089]; CPT1B [PMID 9344464]; CPT1C; CPT2 [PMID 1528846]; DBT [PMID 2365818, 3718468, 9621512]; DHTKD1 [PMID 23141293]; DLD [PMID 2365818, 3718468, 9621512]; HADHB [PMID 7639525]; SCP2 [PMID 10706581]; SLC27A2 [PMID 10198260, 10479480, 10749848, 11980911, 18238778, 18718904 and 3 more]; SLC27A4 [PMID 15653672]; SLC27A5 [PMID 10479480, 10749848, 11980911, 18238778, 18718904, 19336658].